A compound

Properties
- Formula: C29H48O
- Exact mass: 412.3705
- Mol weight: 412.69

Reactions
- beta-Sitosterol + NADPH + H+ + Oxygen <=> this compound + NADP+ + 2 H2O (R07489, EC 1.14.19.41)

Pathways
- Steroid biosynthesis (map00100)
- Biosynthesis of plant secondary metabolites (map01060)
- Biosynthesis of terpenoids and steroids (map01062)
- Metabolic pathways (map01100)
- Biosynthesis of secondary metabolites (map01110)

Classification
- Compounds with biological roles > Steroids > 29-Carbon atoms > Stigmastane derivatives
- Lipids > ST  Sterol lipids > ST01 Sterols > ST0104 Stigmasterols and C24-ethyl derivatives
- Phytochemical compounds > Terpenoids > Steroids > Stigmastane

This compound is Stigmasterol.
KEGG compound C05442

Cross-references
- CAS: 83-48-7
- PubChem: 7804
- ChEBI: 28824
- LIPIDMAPS: LMST01040123
- KNApSAcK: C00003674 C00023774
- J-GLOBAL: J4.635C
